TGFB Pathway: A Pharmacological Target in Hepatocellular Carcinoma?
The TGF-β Pathway: A Pharmacological Target in Hepatocellular Carcinoma?. Ester Gonzalez-Sanchez, et al. Cancers (Basel). 2021 Jul;13(13):3248. PMC8268320, F2

Schematic representation of the effects of TGF-β on the stromal cell types of hepatocellular carcinoma. (A) Effects on CAF: TGF-β stimulates the activation of HSC and the maintenance of the myofibroblastic phenotype, which, upon malignant transformation of hepatocytes into HCC cells, become CAF. CAF produce (i) TGF-β, that acts on HCC cells inducing EMT, and enhance vascular mimicry formation in HCC cells together with SDF1, (ii) other chemokines (CCL2, CCL5, CCL7 and CXCL16) that enhance TGF-β activity on HCC cells leading to metastasis. (B) Effects on endothelial cells: TGF-β may promote migration and proliferation of endothelial cells by (i) directly acting on endothelial cells or (ii) inducing VEGF secretion by HCC cells. (C) Effects on the immune system: TGF-β may increase the levels of soluble MICA and weaken the action of natural killer (NK) cells through its binding to NKG2D. TGF-β can also downregulate NKG2D expression or repress the mTOR pathway impairing tumor recognition. TGF-β can also act on tumor associated macrophages (TAM) that secrete growth factors and promote migration of endothelial cells and angiogenesis. TGF-β can favor the generation of tolerogenic dendritic cells (DC) and impair the activation of effector T lymphocytes and their cytotoxic activity. TGF-β promotes the conversion of conventional CD4 or CD8 T cells into immunosuppressive Treg cells that can hinder the antitumor activity of the adaptive immune response. CAF: cancer associated fibroblasts, ECM: extracellular matrix, EMT Epithelial-Mesenchymal Transition, HSC: hepatic stellate cells, MF: myofibroblasts, Teff: effector T cells, Treg: T regulatory cells.

Possible Homo sapiens genes, matched automatically to the figure's text: NDUFA13, TAM, MICA, CD4, MTOR, CCL5, CCL2, CCL7, CXCL16
